Curated chemical-gene interactions, Comparative Toxicogenomics Database
Organism: organism not stated

The compound results in decreased activity of protein:
- PPARA (PMID 23872139)

Interactions in context:
- the compound binds to and results in decreased activity of PPARA protein (PMID 18534634, 20372816, 21324916)

Compound: GW 6471 (MeSH C449302)
